Pathway figure: Damage associated molecular patterns and neutrophil extracellular traps in acute pancreatitis
Paper: Damage associated molecular patterns and neutrophil extracellular traps in acute pancreatitis. Xiaoying Zhou, et al. Front Cell Infect Microbiol. 2022;12:927193. PMC9411527, F2

Caption: DNA mediated inflammation via DAMPs receptors and STING signaling. Double-stranded DNA and DNA fragments were released from dying acinar cells. DsDNA activated the NF-KB and MAPK pathway through toll-like receptors to induce AP-associated inflammation. DNA fragments worsen AP-associated inflammation through STING signaling pathway in macrophages.
